Septin4 (MGI:MGI:1270156)
Organism: Mus musculus
Type: Gene Ontology causal activity model

Annotated activities:
- Septin4 acts causally upstream of or within spermatid development [mutant phenotype: PMID 15737931]
- Septin4 acts causally upstream of or within sperm mitochondrion organization [mutant phenotype: PMID 15737931]
- Septin4 acts causally upstream of or within sperm capacitation [mutant phenotype: PMID 15737931]
- Septin4 acts causally upstream of or within brain development [mutant phenotype: PMID 16314519]
Other statements:
- Septin4 (located in cell projection (part of brain; part of astrocyte)) [direct assay: PMID 11064363]
- Septin4 (located in mitochondrion) [high throughput direct assay: PMID 18614015]
- Septin4 (located in motile cilium) [mutant phenotype: PMID 15737931]
- Septin4 (located in sperm annulus) [direct assay: PMID 23976951]
- Septin4 (located in sperm flagellum) [direct assay: PMID 23976951]